Organism: Homo sapiens
Type: enzyme
EC: 2.5.1.18
Location: Peripheral membrane protein; Microsome; Endoplasmic reticulum; Mitochondrion outer membrane
General function: Involved in glutathione transferase activity
Specific function: Conjugation of reduced glutathione to a wide number of exogenous and endogenous hydrophobic electrophiles. Has a wide substrate specificity.
Domains: MAPEG (PF01124)

Reactions
RX+Glutathione = HX+R-S-glutathione (experimental data)
RX+Glutathione = Halide + R-S-Glutathione (experimental data; R03522)
Naphthalene epoxide + Glutathione = (1R)-Hydroxy-(2R)-glutathionyl-1,2-dihydronaphthalene (experimental data; R07002)
(1S,2R)-Naphthalene 1,2-oxide + Glutathione = (1R)-Glutathionyl-(2R)-hydroxy-1,2-dihydronaphthalene (experimental data; R07003)
(1S,2R)-Naphthalene 1,2-oxide + Glutathione = (1S)-Hydroxy-(2S)-glutathionyl-1,2-dihydronaphthalene (experimental data; R07004)
1-Nitronaphthalene-7,8-oxide + Glutathione = 1-Nitro-7-hydroxy-8-glutathionyl-7,8-dihydronaphthalene (experimental data; R07023)
1-Nitronaphthalene-7,8-oxide + Glutathione = 1-Nitro-7-glutathionyl-8-hydroxy-7,8-dihydronaphthalene (experimental data; R07024)
1-Nitronaphthalene-5,6-oxide + Glutathione = 1-Nitro-5-hydroxy-6-glutathionyl-5,6-dihydronaphthalene (experimental data; R07025)
1-Nitronaphthalene-5,6-oxide + Glutathione = 1-Nitro-5-glutathionyl-6-hydroxy-5,6-dihydronaphthalene (experimental data; R07026)
Bromobenzene-3,4-oxide + Glutathione = 3,4-Dihydro-3-hydroxy-4-S-glutathionyl bromobenzene (experimental data; R07069)
Bromobenzene-2,3-oxide + Glutathione = 2,3-Dihydro-2-S-glutathionyl-3-hydroxy bromobenzene (experimental data; R07070)
Benzo[a]pyrene-4,5-oxide + Glutathione = 4,5-Dihydro-4-hydroxy-5-S-glutathionyl-benzo[a]pyrene (experimental data; R07083)
reaction R07084 (experimental data)
2,2-Dichloroacetaldehyde + Glutathione = S-(2,2-Dichloro-1-hydroxy)ethyl glutathione (experimental data; R07091)
reaction R07092 (experimental data)
reaction R07093 (experimental data)
2-(S-Glutathionyl)acetyl chloride + Glutathione = 2-(S-Glutathionyl)acetyl glutathione + Hydrochloric acid (experimental data; R07094)
reaction R07100 (experimental data)
reaction R07113 (experimental data)
reaction R07116 (experimental data)
reaction R08280 (experimental data)
2,3-Epoxyaflatoxin B1 + Glutathione = Aflatoxin B1exo-8,9-epoxide-GSH (experimental data; R09409)

Associated metabolites
Glutathione (PMID 17306223, 17297922); Naphthalene epoxide; (1R)-Hydroxy-(2R)-glutathionyl-1,2-dihydronaphthalene; (1S,2R)-Naphthalene 1,2-oxide; (1R)-Glutathionyl-(2R)-hydroxy-1,2-dihydronaphthalene; (1S)-Hydroxy-(2S)-glutathionyl-1,2-dihydronaphthalene; 1-Nitronaphthalene-7,8-oxide; 1-Nitro-7-hydroxy-8-glutathionyl-7,8-dihydronaphthalene; 1-Nitro-7-glutathionyl-8-hydroxy-7,8-dihydronaphthalene; 1-Nitronaphthalene-5,6-oxide; 1-Nitro-5-hydroxy-6-glutathionyl-5,6-dihydronaphthalene; 1-Nitro-5-glutathionyl-6-hydroxy-5,6-dihydronaphthalene; Bromobenzene-3,4-oxide; 3,4-Dihydro-3-hydroxy-4-S-glutathionyl bromobenzene; Bromobenzene-2,3-oxide; 2,3-Dihydro-2-S-glutathionyl-3-hydroxy bromobenzene; Benzo[a]pyrene-4,5-oxide; 4,5-Dihydro-4-hydroxy-5-S-glutathionyl-benzo[a]pyrene; Benzo[a]pyrene-7,8-diol; 7,8-Dihydro-7-hydroxy-8-S-glutathionyl-benzo[a]pyrene; Water; 2,2-Dichloroacetaldehyde; S-(2,2-Dichloro-1-hydroxy)ethyl glutathione; 1,1-Dichloroethylene epoxide; 2-(S-Glutathionyl)acetyl chloride; Hydrochloric acid; Chloroacetyl chloride; S-(2-Chloroacetyl)glutathione; 2-(S-Glutathionyl)acetyl glutathione; Trichloroethylene; S-(1,2-Dichlorovinyl)glutathione; 1,2-Dibromoethane; Hydrogen Ion; Glutathione episulfonium ion; Bromide; 2-Bromoacetaldehyde; S-(Formylmethyl)glutathione; Aldophosphamide; 4-Glutathionyl cyclophosphamide; 2,3-Epoxyaflatoxin B1; Aflatoxin B1exo-8,9-epoxide-GSH

Pathways
Chemical carcinogenesis - DNA adducts (map05204); Drug metabolism - cytochrome P450 (map00982); Glutathione metabolism (map00480); Metabolism of xenobiotics by cytochrome P450 (map00980)

Gene Ontology
Biological process: cellular response to lipid hydroperoxide; response to drug; small molecule metabolic process; xenobiotic metabolic process; response to lipopolysaccharide; response to organic nitrogen; protein homotrimerization; glutathione metabolic process; Leydig cell differentiation
Cellular component: apical part of cell; mitochondrial outer membrane; peroxisomal membrane; nucleus; mitochondrion; endoplasmic reticulum membrane; mitochondrial inner membrane; integral to membrane
Molecular function: glutathione transferase activity; glutathione binding; glutathione peroxidase activity

References
PMID 14702039, PMID 15489334, PMID 3372534, PMID 8812420, PMID 10524215

Protein: Microsomal glutathione S-transferase 1 (gene MGST1, UniProt P10620, HMDBP00818, locus 12p12.3-p12.1); also called Microsomal GST-1, Microsomal GST-I